MNXR192880: reaction in the MetaNetX namespace

Reaction: myristoyl-D-asparaginyl-butan-2-aminyl-malonyl-1-aminocyclopropane-1-carboxyl-acetyl-[ClbI polyketide synthase] (MNXM1134030) + glycyl-[ClbJ non-ribosomal peptide synthase] (MNXM1134413) = myristoyl-D-asparaginyl-butan-2-aminyl-malonyl-1-aminocyclopropane-1-carboxyl-acetyl-glycyl-[ClbJ non-ribosomal peptide synthase] (MNXM1134034) + a holo [ClbI polyketide synthase] (MNXM1134226)
Mass and charge balanced.
Compounds:
- myristoyl-D-asparaginyl-butan-2-aminyl-malonyl-1-aminocyclopropane-1-carboxyl-acetyl-[ClbI polyketide synthase] (MNXM1134030; metacycM:C14-N-but-mal-Cyclo-Ac-ClbI-PKS), C45H75N7O15PS*2, charge -1, SMILES [*]N[C@@H](COP(=O)([O-])OCC(C)(C)[C@@H](O)C(=O)NCCC(=O)NCCSC(=O)CC(=O)C1(NC(=O)CC(=O)CC[C@H](C)NC(=O)[C@@H](CC(N)=O)NC(=O)CCCCCCCCCCCCC)CC1)C([*])=O
- glycyl-[ClbJ non-ribosomal peptide synthase] (MNXM1134413; metacycM:Gly-ClbJ-NRPS), C16H28N4O9PS*2, charge -1, SMILES [*]N[C@@H](COP(=O)([O-])OCC(C)(C)[C@@H](O)C(=O)NCCC(=O)NCCSC(=O)CN)C([*])=O
- myristoyl-D-asparaginyl-butan-2-aminyl-malonyl-1-aminocyclopropane-1-carboxyl-acetyl-glycyl-[ClbJ non-ribosomal peptide synthase] (MNXM1134034; metacycM:C14-N-but-mal-Cyclo-Ac-G-ClbJ-NRPS), C47H78N8O16PS*2, charge -1, SMILES [*]N[C@@H](COP(=O)([O-])OCC(C)(C)[C@@H](O)C(=O)NCCC(=O)NCCSC(=O)CNC(=O)CC(=O)C1(NC(=O)CC(=O)CC[C@H](C)NC(=O)[C@@H](CC(N)=O)NC(=O)CCCCCCCCCCCCC)CC1)C([*])=O
- a holo [ClbI polyketide synthase] (MNXM1134226; metacycM:ClbI-PKS), C14H25N3O8PS*2, charge -1, SMILES [*]N[C@@H](COP(=O)([O-])OCC(C)(C)[C@@H](O)C(=O)NCCC(=O)NCCS)C([*])=O

The same reaction in each source database:
- MetaCyc RXN-21119: myristoyl-D-asparaginyl-butan-2-aminyl-malonyl-1-aminocyclopropane-1-carboxyl-acetyl-[ClbI polyketide synthase] + glycyl-[ClbJ non-ribosomal peptide synthase] => myristoyl-D-asparaginyl-butan-2-aminyl-malonyl-1-aminocyclopropane-1-carboxyl-acetyl-glycyl-[ClbJ non-ribosomal peptide synthase] + a holo [ClbI polyketide synthase]
